MNXR148162: ADP-D-ribosyl-[dinitrogen reductase] ADP-ribosylhydrolase

Reaction: ADP-beta-D-ribose (MNXM1104545) + [Dinitrogen reductase] (MNXM91462) = H(+) (MNXM1) + ADP-D-ribosyl-[dinitrogen reductase] (MNXM737188) + H2O (WATER)
Mass and charge balanced.
Compounds:
- ADP-beta-D-ribose (MNXM1104545; chebi:191409), C15H23N5O14P2, charge 0, SMILES NC1=C2N=CN([C@@H]3O[C@H](COP(=O)(O)OP(=O)(O)OC[C@H]4O[C@@H](O)[C@H](O)[C@@H]4O)[C@@H](O)[C@H]3O)C2=NC=N1
- [Dinitrogen reductase] (MNXM91462; keggC:C03315), C7H13N5O2*2, charge 0, SMILES [*]NC(=O)[C@H](CCCNC(=N)N)NC([*])=O
- H(+) (MNXM1; mnx:PROTON), H, charge 1, SMILES [H+]
- ADP-D-ribosyl-[dinitrogen reductase] (MNXM737188; seedM:cpd11833), C22H33N10O15P2*2, charge -1, SMILES [*]NC(=O)[C@H](CCCNC(=[NH2+])N[C@H]1O[C@H](COP(=O)([O-])OP(=O)([O-])OC[C@H]2O[C@@H](N3C=NC4=C(N)N=CN=C43)[C@H](O)[C@@H]2O)[C@@H](O)[C@H]1O)NC([*])=O
- H2O (WATER; mnx:WATER), H2O, charge 0, SMILES [H]O[H]
EC numbers: 3.2.2.24 (ADP-ribosyl-[dinitrogen reductase] hydrolase)

The same reaction in each source database:
- ModelSEED rxn14034 (ADP-D-ribosyl-[dinitrogen reductase] ADP-ribosylhydrolase; R03446): H2O + ADP-D-ribosyl-[dinitrogen reductase] = ADPribose + [Dinitrogen reductase]
